EC 2.4.1.29: cellulose synthase (GDP-forming)

Reaction catalysed:
- [(1->4)-beta-D-glucosyl](n) + GDP-alpha-D-glucose = [(1->4)-beta-D-glucosyl](n+1) + GDP + H(+)
Other names: GDP-glucose-beta-D-glucan glucosyltransferase; GDP-glucose-cellulose glucosyltransferase
Comments:
- Involved in the synthesis of cellulose.
- A similar enzyme utilizes UDP-alpha-D-glucose (cf. EC 2.4.1.12).
Class: Transferases (EC 2.-.-.-) > Glycosyltransferases (EC 2.4.-.-) > Hexosyltransferases (EC 2.4.1.-)
Rhea reactions: [(1->4)-beta-D-glucosyl](n) + GDP-alpha-D-glucose = [(1->4)-beta-D-glucosyl](n+1) + GDP + H(+) (RHEA:17797)
